HCN4 (Homo sapiens): relations recorded in PhosphoSitePlus

HCN4 has its phosphorylation controlled by SRC [PMID 17977941].